Pathway figure: Part of the structure of the RC from R
Paper: Identification of the proton pathway in bacterial reaction  centers: Both protons associated with reduction of QB  to QBH2 share a common entry point. Pia Ädelroth, et al. Proc Natl Acad Sci U S A. 2000 Nov 21;97(24):13086-13091. PMC27182, F4

Caption: Part of the structure of the RC from R. sphaeroides in the charge-separated state (coordinates are from ref. ). Shown are the two quinones with their bridging amino acid residues, His-M219 and His-L190, and the nonheme Fe2+. The amino acid residues Asp-M17, Asp-L210, Asp-L213, Ser-L223, and Glu-L212, involved in proton transfer to QB are shown, with the transfer of H+(2) (bold) to Glu-L212 (boxed). The pathway (thin arrow) for H+(1) has recently been determined () and the pathway for H+(2) (bold arrow) was studied in this work. H+(2) is taken up to Glu-L212 in response to reduction of the quinones and then is transferred to QB after kAB(2) (see text and Fig. ). Filled circles represent water molecules, and dashed lines potential hydrogen bonds. Also shown are Asp-H124, His-H126, and His-H128 that bind Zn2+ and Cd2+ at the circled star. Ni2+ binds to His-H126 and Asp-M17 at the boxed star (). In the absence of metal ions, the positions of the circled and boxed stars are occupied by water molecules. The illustration was made by using the programs molscript () and raster3d ().
